MNXR204009: reaction in the MetaNetX namespace

Reaction: 4-Hydroxy Triazolam Glucuronide (MNXM1560287) [side 1] + H(+) (MNXM1) [side 1] + ADP (MNXM40333) [side 1] + phosphate (MNXM9) [side 1] = 4-Hydroxy Triazolam Glucuronide (MNXM1560287) [side 2] + ATP (MNXM3) [side 1] + H2O (WATER) [side 1]
Mass and charge balanced. Transport between compartments.
Compounds:
- 4-Hydroxy Triazolam Glucuronide (MNXM1560287; vmhM:4oh_trz_glc), C23H19Cl2N4O7, charge -1, SMILES CC1=NN=C2C(O[C@@H]3O[C@H](C(=O)[O-])[C@@H](O)[C@H](O)[C@H]3O)N=C(C3=CC=CC=C3Cl)C3=C(C=CC(Cl)=C3)N12
- H(+) (MNXM1; mnx:PROTON), H, charge 1, SMILES [H+]
- ADP (MNXM40333; chebi:456216), C10H12N5O10P2, charge -3, SMILES NC1=NC=NC2=C1N=CN2[C@@H]1O[C@H](COP(=O)([O-])OP(=O)([O-])[O-])[C@@H](O)[C@H]1O
- phosphate (MNXM9; chebi:43474), HO4P, charge -2, SMILES [H]OP(=O)([O-])[O-]
- ATP (MNXM3; chebi:30616), C10H12N5O13P3, charge -4, SMILES NC1=NC=NC2=C1N=CN2[C@@H]1O[C@H](COP(=O)([O-])OP(=O)([O-])OP(=O)([O-])[O-])[C@@H](O)[C@H]1O
- H2O (WATER; mnx:WATER), H2O, charge 0, SMILES [H]O[H]

The same reaction in each source database:
- VMH 4OH_TRZ_GLCabc: Water [cytosol] + ATP [cytosol] + 4-Hydroxy Triazolam Glucuronide [extracellular] => h [cytosol] + ADP [cytosol] + hydrogenphosphate [cytosol] + 4-Hydroxy Triazolam Glucuronide [cytosol]
